FBXO5 (F-box protein 5)
Homo sapiens, CollecTRI2

Regulator class: candidate transcription cofactor
Content: signed links from curated resources and from text mining of abstracts (ExTRI2); counts in brackets are statements of an increase or a decrease

Activated targets (6):
- CCNA2 (cyclin A2): ExTRI2 (3 up, 0 down); PMID 17159919, 22995332, 11988738, 16439210
- RUNX2 (RUNX family transcription factor 2): ExTRI2; PMID 29850565
- SP7 (Sp7 transcription factor): ExTRI2; PMID 29850565
- BGLAP (bone gamma-carboxyglutamate protein): ExTRI2; PMID 29850565
- SKP2 (S-phase kinase associated protein 2): ExTRI2 (2 up, 1 down); PMID 24277465, 28972075, 25739982, 20717963, 22995332
- GMNN (geminin DNA replication inhibitor): ExTRI2; PMID 23645673

Repressed targets (5):
- GDNF (glial cell derived neurotrophic factor): ExTRI2; PMID 38212299
- DDIT3 (DNA damage inducible transcript 3): ExTRI2; PMID 38212299
- RAD51 (RAD51 recombinase): ExTRI2; PMID 33412559, 30658107
- CDH1 (cadherin 1): ExTRI2; PMID 23708605
- APC (APC regulator of Wnt signaling pathway): ExTRI2 (0 up, 2 down); PMID 21454540, 27368103
